UMP biosynthesis via de novo pathway in Psychromonas ingrahamii (strain DSM 17664 / CCUG 51855 / 37)

Class: Pyrimidine metabolism

Sub-pathway: (S)-dihydroorotate from bicarbonate
Step 2 of 3: Aspartate carbamoyltransferase catalytic subunit, gene pyrB (Ping_3294), UniProt A1SZR6, EC 2.1.3.2
  carbamoyl phosphate + L-aspartate = N-carbamoyl-L-aspartate + phosphate + H(+) [RHEA:20013]
  Function: Catalyzes the condensation of carbamoyl phosphate and aspartate to form carbamoyl aspartate and inorganic phosphate, the committed step in the de novo pyrimidine nucleotide biosynthesis pathway.
  Evidence for the pathway: by sequence model
Step 3 of 3: Dihydroorotase, gene pyrC (Ping_2294), UniProt A1SX20, EC 3.5.2.3
  (S)-dihydroorotate + H2O = N-carbamoyl-L-aspartate + H(+) [RHEA:24296]
  Cofactors: Zn(2+)
  Function: Catalyzes the reversible cyclization of carbamoyl aspartate to dihydroorotate.
  Evidence for the pathway: by sequence model

Sub-pathway: orotate from (S)-dihydroorotate (quinone route)
Step 1 of 1: Dihydroorotate dehydrogenase (quinone), gene pyrD (Ping_2299), UniProt A1SX25, EC 1.3.5.2
  (S)-dihydroorotate + a quinone = orotate + a quinol [RHEA:30187]
  Cofactors: FMN
  Location: Cell membrane; Peripheral membrane protein
  Evidence for the pathway: by sequence model

Sub-pathway: UMP from orotate
Step 2 of 2: Orotidine 5'-phosphate decarboxylase, gene pyrF (Ping_3009), UniProt A1SYZ6, EC 4.1.1.23
  orotidine 5'-phosphate + H(+) = UMP + CO2 [RHEA:11596]
  Evidence for the pathway: by sequence model
